# PflR regulon

Organism: Streptococcus pyogenes M1 GAS
Source: RegPrecise 3
Regulator type: Transcription factor
Regulation mode: repressor
Size: 6 genes in 3 operons
Method: comparative genomics reconstruction; positions are relative to the first gene's start codon

Regulated operons:
- pflA. Site: TCGTAATTGATTTATTTACGT at -63 (score 5.8). Genes: pflA (SPy2055): Pyruvate formate-lyase activating enzyme (EC 1.97.1.4).
- pflB-tal-gldA. Site: AAGAAACGTTTATAATTTCGT at -41 (score 4.4). Genes: pflB (SPy2049): Pyruvate formate-lyase (EC 2.3.1.54); tal (SPy2048): transaldolase family protein; gldA (SPy2047): Glycerol dehydrogenase (EC 1.1.1.6).
- pflR-SPy2053. Site: ACGTAAATAAATCAATTACGA at -83 (score 6.1). Genes: pflR (SPy2054): Pyruvate-formate lyase operon transcriptional regulator, DeoR family; SPy2053: Predicted transcriptional regulator, DeoR family.

Biological process: Formate metabolism
Regulator family: DeoR
Regulator locus tag: SPy2054
Regulog: PflR - Streptococcaceae
